# TMIGD2
Organism: Homo sapiens
Identifier: Q96BF3
Protein name: Transmembrane and immunoglobulin domain-containing protein 2

Regulation collected from pathway and interaction resources:
1. IKBKB (Inhibitor of nuclear factor kappa-B kinase subunit beta) activates TMIGD2 [PhosphoSite, SIGNOR, Sparser; PMID 27838321, 28920928, 31341021, 32978258]
2. HHLA2 (HERV-H LTR-associating protein 2) acts on TMIGD2 [ICELLNET, Wojtowicz2020, connectomeDB2020; PMID 28679835, 26405587]
3. AKT1 (RAC-alpha serine/threonine-protein kinase) activates TMIGD2 [PhosphoSite, SIGNOR, iPTMnet; PMID 31341021]
4. Signalling regulators without a cited paper, each acts on TMIGD2: NCR3LG1 [iTALK]
5. Phosphorylation at Ser220 by AKT1 [PhosphoSite, SIGNOR; PMID 31341021]; IKBKB [PhosphoSite, SIGNOR, Sparser; PMID 32978258]

Intercellular roles and location: adhesion, cell adhesion, cell surface, intracellular, plasma membrane, plasma membrane transmembrane, receptor, transmembrane, transmembrane predicted